ins (ZFIN:ZDB-GENE-980526-110)
Organism: Danio rerio
Type: Gene Ontology causal activity model

Annotated activities:
- ins acts causally upstream of or within response to nutrient levels [PMID 19793957]
- ins acts causally upstream of or within type B pancreatic cell differentiation [PMID 26658317]
- ins acts causally upstream of or within positive regulation of pancreatic A cell differentiation [PMID 26658317]
- ins acts causally upstream of or within negative regulation of feeding behavior [PMID 23300705]
- ins acts causally upstream of or within response to glucose [PMID 17446233]